# BEST2
Organism: Homo sapiens

Complexes listed under this subunit:
- BEST2 x5 [PDB; PDB:8d1h, PDB:8d1f, PDB:8d1g, PDB:9dyh, PDB:9dyj, PDB:9dyk, PDB:9dyi, PDB:9dyn]